Cra-fructose-1-phosphate (Catabolite repressor/activator, cra, UniProt P0ACP1)

Organism: Escherichia coli K-12
Cofactors: β-D-fructofuranose 1-phosphate

Function:
Global transcriptional regulator, which plays an important role in the regulation of carbon metabolism. Activates transcription of genes encoding biosynthetic and oxidative enzymes (involved in Krebs cycle, glyoxylate shunt and gluconeogenesis, such as ppsA and fbp). Represses genes involved in sugar catabolism, such as fruB, pfkA, pykF and adhE. Binds asymmetrically to the two half-sites of its operator.

Reactions it takes part in:
beta-D-Fructofuranose 1-phosphate + Cra DNA-binding transcriptional dual regulator => Cra-fructose-1-phosphate